Role of HO as master regulator of cell physiology
Role of Heme Oxygenase as a Modulator of Heme-Mediated Pathways. J. Catharina Duvigneau, et al. Antioxidants (Basel). 2019 Oct;8(10):475. PMC6827082, F2

Role of HO as master regulator of cell physiology. Highly active HO shifts the balance from heme mediated signaling towards HO product mediated signaling. Low activity results in an increased heme mediated signaling. Black arrows indicate direct processes associated with HO activity. Green arrows indicate elicited effects; red blocks indicate inhibitory actions of the indicated compounds. Interactions occurring in specialized cells, such as erythroid cells, or macrophages, are indicated by dotted lines. §, integrated stress response (ISR) pathway is activated via ATF4 by heme deficiency, indicating that physiological heme levels repress ATF4 activation. Abbreviations: ATF4, Activating transcription factor 4; BKCa, conductance Ca2+-activated K+ channels; BV/BR, biliverdin/bilirubin; cGMP, cyclic guanosine monophosphate, CO, carbon monoxide; COX, cytochrome c oxidase; DAMPs, danger associated molecular pattern; FLVCR, Feline leukemia virus subgroup C receptor; FPN1, ferroportin 1; PPP, pentose phosphates pathway; ROS, reactive oxygen species; TLR, Toll-like receptors.

Possible Mus musculus genes, matched automatically to the figure's text: Clock, Atf4, Br
